KEGG reference pathway 230: Purine metabolism© Kanehisa Laboratories
Comparative genomics of chytrid fungi reveal insights into the obligate biotrophic and pathogenic lifestyle of Synchytrium endobioticum. Bart T. L. H. van de Vossenberg, et al. Sci Rep. 2019;9:8672. PMC6572847, F4

KEGG reference pathway 230: Purine metabolism© Kanehisa Laboratories. Numbers (a, b, c, d) in the enzymatic steps indicate the number of isolates in a given group for which the corresponding gene was detected. Colors indicate which groups are represented for a given enzymatic step: present in ≥1 isolate in all groups (green); present in ≥1 isolate in all groups except S. endobioticum (purple); present in ≥1 isolate in both culturable groups, but not in the obligate or facultative biotrophs (orange); unassigned (white). The red “X” indicates the pathway for de novo Guanidine triphosphate (GTP) synthesis that is blocked in S. endobioticum. Boxed in orange is inosine-5′-monophosphate dehydrogenase (EC:1.1.1.205), and boxed in blue is Pyrimidine 5′-nucleotidase (EC:3.1.3.5), which were both found to be present in all genomes analyzed except in S. endobioticum. Boxed in red is guanine that could be scavenged by S. endobioticum from its host allowing synthesis of GTP.
